Levodopa
Macaca mulatta, Comparative Toxicogenomics Database, MeSH D007980

Interactions in context:
- [1-Methyl-4-phenyl-1,2,3,6-tetrahydropyridine co-treated with Levodopa] results in increased phosphorylation of GRM1 protein (PMID 20808799)
- [1-Methyl-4-phenyl-1,2,3,6-tetrahydropyridine co-treated with Levodopa] results in increased phosphorylation of MAPK1 protein (PMID 20808799)
- [1-Methyl-4-phenyl-1,2,3,6-tetrahydropyridine co-treated with Levodopa] results in increased phosphorylation of MAPK3 protein (PMID 20808799)
- [1-Methyl-4-phenyl-1,2,3,6-tetrahydropyridine co-treated with Levodopa] results in increased phosphorylation of PPP1R1B protein (PMID 20808799)
